2-amino-1-methyl-6-phenylimidazo(4,5-b)pyridine
Callithrix jacchus, Comparative Toxicogenomics Database, MeSH C049584

Interactions in context:
- CYP1A2 protein results in increased metabolism of and results in increased activity of 2-amino-1-methyl-6-phenylimidazo(4,5-b)pyridine (PMID 9364010)
